Type: protein
Organism: Homo sapiens

Curated causal relations that act on it:
- KCTD17 (BTB/POZ domain-containing protein KCTD17) destabilizes [this protein] by binding.
  Evidence (PMID 25270598; Homo sapiens, retinal pigment epithelium cell): We have identified KCTD17 as a substrate-adaptor for Cul3-RING E3 ligases (CRL3s) that polyubiquitylates trichoplein. Depletion of KCTD17 specifically arrests ciliogenesis at the initial step of axoneme extension through aberrant trichoplein-Aurora-A activity. Thus, CRL3-KCTD17 targets trichoplein to proteolysis to initiate the axoneme extension during ciliogenesis.
- Cullin 3-RBX1-Skp1 (complex: RBX1, SKP1, CUL3) destabilizes [this protein] by polyubiquitination.
  Evidence (PMID 25270598; Homo sapiens, retinal pigment epithelium cell): We have identified KCTD17 as a substrate-adaptor for Cul3-RING E3 ligases (CRL3s) that polyubiquitylates trichoplein. Depletion of KCTD17 specifically arrests ciliogenesis at the initial step of axoneme extension through aberrant trichoplein-Aurora-A activity. Thus, CRL3-KCTD17 targets trichoplein to proteolysis to initiate the axoneme extension during ciliogenesis.

Regulated entity: TCHP
Identifier: Q9BT92
Protein name: Trichoplein keratin filament-binding protein